Reaction: GDP-L-fucose + Type IB glycolipid <=> GDP + BLeb glycolipid
KEGG reaction R06164

[Equation]
GDP-L-fucose + Type IB glycolipid <=> GDP + BLeb glycolipid

[Pathways]
Glycosphingolipid biosynthesis - lacto and neolacto series (map00601)
Metabolic pathways (map01100)

[Enzymes]
3-galactosyl-N-acetylglucosaminide 4-alpha-L-fucosyltransferase (EC 2.4.1.65)

[Orthologs]
galactoside 3(4)-fucosyltransferase 3 (FUT3, K00716): human FUT3

[Comment]
FUT3
